Organism: Homo sapiens
Source: HGNC, functional category of intercellular communication
Parent category: receptor

Members (40):
- AATK, ALK, AXL, CSF1R, DDR1, DDR2, FGFR1, FGFR2, FGFR3, FGFR4, FLT1, FLT3, FLT4, IGF1R, INSR, INSRR, KDR, KIT, LMTK2, LMTK3, LTK, MERTK, MET, MST1R, MUSK, NTRK1, NTRK2, NTRK3, PDGFRA, PDGFRB, PTK7, RET, ROR1, ROR2, ROS1, RYK, STYK1, TEK, TIE1, TYRO3

Category: tyrosine kinase